Reaction: 7-beta-OH-gliclazide-glucuronide [side 1] = 7-beta-OH-gliclazide-glucuronide [side 2]
Mass and charge balanced. Transport between compartments.

The same reaction in each source database:
- BiGG: 7-beta-OH-gliclazide-glucuronide [cytosol] = 7-beta-OH-gliclazide-glucuronide [endoplasmic reticulum]
- BiGG: 7-beta-OH-gliclazide-glucuronide [extracellular] = 7-beta-OH-gliclazide-glucuronide [cytosol]
- BiGG: 7-beta-OH-gliclazide-glucuronide [model boundary] = 7-beta-OH-gliclazide-glucuronide [extracellular]

Names: Excretion of 7-beta-OH-gliclazide-glucuronide into hepatic vein; Exchange reaction for 7-beta-OH-gliclazide-glucuronide in hepatic vein

Source identifiers: BiGG 7BHGLZGLCitr, BiGG 7BHGLZGLCtev, BiGG EX_7bhglzglc_e
MetaNetX MNXR156417
